Curated chemical-gene interactions, Comparative Toxicogenomics Database
Organism: Mus musculus

The compound results in decreased activity of protein:
- Alad (PMID 20472051)

The compound results in increased activity of protein:
- Cat (PMID 20583318)

Interactions in context:
- Cadmium Chloride inhibits the reaction [the compound results in decreased activity of ALAD protein] (PMID 20472051)
- [the compound co-treated with Succimer] inhibits the reaction [Cadmium Chloride results in decreased activity of ALAD protein] (PMID 15331134)
- the compound inhibits the reaction [Cadmium Chloride results in decreased activity of ALAD protein] (PMID 15331134, 16000234, 17822862)
- the compound inhibits the reaction [Mercuric Chloride results in decreased activity of ALAD protein] (PMID 24954677)
- Dithiothreitol inhibits the reaction [Cadmium Chloride inhibits the reaction [the compound results in decreased activity of ALAD protein]] (PMID 20472051)
- [Mercuric Chloride co-treated with the compound] results in decreased activity of ALAD protein (PMID 21259295)
- the compound inhibits the reaction [methylmercuric chloride results in decreased expression of BDNF protein] (PMID 23954720)
- the compound inhibits the reaction [Cadmium Chloride results in decreased activity of CAT protein] (PMID 17822862)
- [Mercuric Chloride co-treated with the compound] results in decreased activity of CAT protein (PMID 21259295)
- the compound inhibits the reaction [bisphenol A results in decreased expression of GRIN2A protein] (PMID 28572023)
- the compound inhibits the reaction [bisphenol A results in decreased expression of GRIN2B protein] (PMID 28572023)
- the compound results in increased expression of and affects the localization of TXNRD1 protein (PMID 23360449)

Effects on cell and tissue processes:
- the compound affects cell redox homeostasis, in Liver (PMID 20583318)
- the compound affects cell redox homeostasis, in Kidney (PMID 20583318)
- the compound affects cell redox homeostasis, in Heart (PMID 20583318)
- [the compound affects cell redox homeostasis] which results in increased abundance of Sulfhydryl Compounds, in Liver (PMID 20583318)
- [the compound affects cell redox homeostasis] which results in increased abundance of Sulfhydryl Compounds, in Kidney (PMID 20583318)
- [the compound affects cell redox homeostasis] which results in increased abundance of Sulfhydryl Compounds, in Heart (PMID 20583318)
- the compound results in decreased lactate dehydrogenase activity, in Liver (PMID 20583318)
- the compound results in decreased lactate dehydrogenase activity, in Kidney (PMID 20583318)
- [the compound results in decreased lactate dehydrogenase activity] which results in decreased oxidation of Lactic Acid, in Liver (PMID 20583318)
- [the compound results in decreased lactate dehydrogenase activity] which results in decreased oxidation of Lactic Acid, in Kidney (PMID 20583318)
- [the compound results in decreased lactate dehydrogenase activity] which results in decreased reduction of NAD, in Liver (PMID 20583318)
- [the compound results in decreased lactate dehydrogenase activity] which results in decreased reduction of NAD, in Kidney (PMID 20583318)
- the compound affects L-ascorbic acid metabolic process, in Liver (PMID 20583318)
- [the compound affects L-ascorbic acid metabolic process] which results in increased abundance of Ascorbic Acid, in Liver (PMID 20583318)
- the compound inhibits the reaction [bisphenol A results in decreased positive regulation of glutamate uptake involved in transmission of nerve impulse], in Neocortex (PMID 28572023)
- the compound inhibits the reaction [bisphenol A results in decreased positive regulation of glutamate uptake involved in transmission of nerve impulse], in Hippocampus (PMID 28572023)

Compound: diphenyldiselenide (MeSH C061132)
